Nitrogen metabolism in Geobacter sulfurreducens PCA
Subsystem of Published model iJS747, a genome-scale metabolic model of Geobacter sulfurreducens PCA. It holds 2 reactions and 2 genes.
The model file names no subsystems; reactions are grouped by the subsystem or pathway that their identifiers have in BiGG, VMH, KEGG or MetaCyc, so a group may be only a fragment of its pathway.

- 2 n2ppn + o2 => 2 acetone + 2 h + 2 no2 in the cytoplasm. 2-nitropropane dioxygenase (EC 1.13.11.32, 1.13.12.16), encoded by GSU1877.
- 2 h2o + ind3acnl => ind3ac + nh4 in the cytoplasm. nitrilase (EC 3.5.5.1), encoded by GSU0029.

Genes: GSU1877, GSU0029